# Mip (major intrinsic protein of lens fiber)

Organism: Rattus norvegicus
Source: PhosphoSitePlus regulatory sites

Modified sites with a known effect (5):
- S229 phosphorylation: LLFPRLKsVSERLSI | function: molecular association, regulation | note: No  differences  in  the interaction  with  filensin   between  the  AQP0 COOH-terminal  peptide  and  its pseudophosphorylated proteins | PMID 22194645
- S231 phosphorylation: FPRLKSVsERLSILK | function: molecular association, regulation | note: No  differences  in  the interaction  with  filensin   between  the  AQP0 COOH-terminal  peptide  and  its pseudophosphorylated proteins | PMID 22194645
- S235 phosphorylation: KSVSERLsILKGARP | function: molecular association, regulation; intracellular localization | note: No  differences  in  the interaction  with  filensin   between  the  AQP0 COOH-terminal  peptide  and  its pseudophosphorylated proteins | PMID 18523655; 22194645
- S243 phosphorylation: ILKGARPsDSNGQPE | function: molecular association, regulation | note: No  differences  in  the interaction  with  filensin   between  the  AQP0 COOH-terminal  peptide  and  its pseudophosphorylated proteins | PMID 22194645
- S245 phosphorylation: KGARPSDsNGQPEGT | function: molecular association, regulation | note: No  differences  in  the interaction  with  filensin   between  the  AQP0 COOH-terminal  peptide  and  its pseudophosphorylated proteins | PMID 22194645

Protein type: Channel, misc.; Membrane protein, integral; Membrane protein, multi-pass; Transporter, aquaporin family
UniProt: P09011
